dnaaf4 (ZFIN:ZDB-GENE-040426-1892)
Organism: Danio rerio
Type: Gene Ontology causal activity model

Annotated activities:
- dnaaf4 acts causally upstream of or within left/right axis specification [mutant phenotype: PMID 23872636]
- dnaaf4 acts causally upstream of or within cilium assembly [mutant phenotype: PMID 23650548]
- dnaaf4 acts causally upstream of or within cilium movement [mutant phenotype: PMID 23872636]
- dnaaf4 acts causally upstream of or within epithelial cilium movement involved in determination of left/right asymmetry [mutant phenotype: PMID 23650548]